EC 3.6.1.9, nucleoside-triphosphate diphosphatase (SABIO-RK enzyme)
Other names: dinucleotide nucleotidohydrolase; nucleotide pyrophosphatase; nucleotide-sugar pyrophosphatase; nucleoside-triphosphate diphosphohydrolase; nucleoside-triphosphate pyrophosphatase
Class: Hydrolases > Acting on acid anhydrides > In phosphorous-containing anhydrides

Reactions measured:
- H2O + UTP <-> Diphosphate + UMP
- ATP + H2O <-> Diphosphate + AMP
- ADP + H2O <-> Phosphate + AMP
- H2O + ADPribose <-> AMP + D-Ribose 1-phosphate
- H2O + UDP <-> Phosphate + UMP
- H2O + UDPglucose <-> UMP + D-Glucose 1-phosphate
- H2O + Dinucleotide <-> 2 5'-Ribonucleotide
- NAD+ + H2O <-> AMP + Nicotinamide nucleotide
- H2O + FAD <-> AMP + Riboflavin-5-phosphate
- H2O + 3'-Phosphoadenylyl sulfate <-> Adenosine 3',5'-bisphosphate + Sulfate
- H2O + Deamino-NAD+ <-> AMP + Nicotinate D-ribonucleotide
- H2O + Dephospho-CoA <-> AMP + 4'-Phosphopantetheine
- H2O + Bis-4-nitrophenyl phosphate <-> 4-Nitrophenyl phosphate + p-Nitrophenol
- H2O + ADP alpha-D-glucoside <-> AMP + alpha-D-Glucose 1-phosphate
- H2O + p-Nitrophenylthymidine phosphate <-> dTMP + p-Nitrophenol
- NADH + H2O <-> AMP + Reduced nicotinamide nucleotide
- H2O + CDPglucose <-> CMP + D-Glucose 1-phosphate
- H2O + GTP <-> Diphosphate + GMP
- H2O + CTP <-> Diphosphate + CMP
- H2O + dGTP <-> dGMP + Diphosphate
- H2O + 8-oxo-dGTP <-> Diphosphate + 8-oxo-dGMP
- H2O + XTP <-> Diphosphate + XMP
- H2O + ITP <-> Diphosphate + IMP
- H2O + dTTP <-> Diphosphate + Thiamine monophosphate
- H2O + UTP <-> Diphosphate + UMP
- H2O + ITP <-> Diphosphate + IMP
- H2O + GTP <-> Diphosphate + GMP
- H2O + dGTP <-> dGMP + Diphosphate
- H2O + dITP <-> Phosphate + dIMP
- H2O + XTP <-> Diphosphate + XMP
- H2O + NTP <-> Diphosphate + Nucleotide
- H2O + dITP <-> Diphosphate + dIMP